# naringenin,[reduced NADPH---hemoprotein reductase]:oxygen oxidoreductase
KEGG reaction R02443

Equation
Naringenin + 2 [Reduced NADPH---hemoprotein reductase] + 2 Oxygen <=> Pentahydroxyflavanone + 2 [Oxidized NADPH---hemoprotein reductase] + 2 H2O

Compounds
- H2O (C00001, H2O)
- Oxygen (C00007, O2)
- Naringenin (C00509, C15H12O5)
- [Reduced NADPH---hemoprotein reductase] (C03024)
- [Oxidized NADPH---hemoprotein reductase] (C03161)
- Pentahydroxyflavanone (C05911, C15H12O7)

Enzymes
- flavanoid 3',5'-hydroxylase (EC 1.14.14.81)

Comment
- flavonoid 3',5'-hydroxylase
- flavonoid 3',5'-monooxygenase
- two-step reaction (see R02442+R04902)
